A biochemical reaction

Equation:
cis,cis-3,6-Dodecadienoyl-CoA <=> trans,cis-Lauro-2,6-dienoyl-CoA

Compounds:
  trans,cis-Lauro-2,6-dienoyl-CoA (C05279, C33H54N7O17P3S)
  cis,cis-3,6-Dodecadienoyl-CoA (C05280, C33H54N7O17P3S)

Substrate-product pairs:
  trans,cis-Lauro-2,6-dienoyl-CoA / cis,cis-3,6-Dodecadienoyl-CoA (RC01078)

Pathways:
  Fatty acid degradation (map00071)

The reaction described above: cis,cis-3,6-dodecadienoyl-CoA delta3-cis-delta2-trans-isomerase
KEGG reaction R04756

Enzymes:
  Delta3-Delta2-enoyl-CoA isomerase (EC 5.3.3.8)

Orthologs:
  3-hydroxyacyl-CoA dehydrogenase / enoyl-CoA hydratase / 3-hydroxybutyryl-CoA epimerase / enoyl-CoA isomerase (fadB, K01825): E. coli fadB
  enoyl-CoA hydratase / 3-hydroxyacyl-CoA dehydrogenase / 3,2-trans-enoyl-CoA isomerase (EHHADH, K07514): human EHHADH
  Delta3-Delta2-enoyl-CoA isomerase (ECI1_2, K07517): Arabidopsis ECI1, IBR10
  Delta3-Delta2-enoyl-CoA isomerase (ECI1, DCI, K13238): human ECI1
  Delta3-Delta2-enoyl-CoA isomerase (ECI2, PECI, K13239): human ECI2; budding yeast ECI1
  Delta3-Delta2-enoyl-CoA isomerase (ECI3, HCD1, K18880): Arabidopsis HCD1
